manganese chloride (part 13 of 21)
Homo sapiens, Comparative Toxicogenomics Database, MeSH C025340

- [[sodium arsenite results in increased abundance of Arsenic] co-treated with [manganese chloride results in increased abundance of Manganese]] results in decreased expression of PAXIP1 mRNA (PMID 39836092)
- [manganese chloride results in increased abundance of Manganese] which results in decreased expression of PAXX mRNA (PMID 39836092)
- [[sodium arsenite results in increased abundance of Arsenic] co-treated with [manganese chloride results in increased abundance of Manganese]] results in decreased expression of PAXX mRNA (PMID 39836092)
- [[sodium arsenite results in increased abundance of Arsenic] co-treated with [manganese chloride results in increased abundance of Manganese]] results in decreased expression of PBX1 mRNA (PMID 39836092)
- [[sodium arsenite results in increased abundance of Arsenic] co-treated with [manganese chloride results in increased abundance of Manganese]] results in decreased expression of PBXIP1 mRNA (PMID 39836092)
- [[sodium arsenite results in increased abundance of Arsenic] co-treated with [manganese chloride results in increased abundance of Manganese]] results in increased expression of PCBD1 mRNA (PMID 39836092)
- [[sodium arsenite results in increased abundance of Arsenic] co-treated with [manganese chloride results in increased abundance of Manganese]] results in decreased expression of PCCA mRNA (PMID 39836092)
- [[sodium arsenite results in increased abundance of Arsenic] co-treated with [manganese chloride results in increased abundance of Manganese]] results in decreased expression of PCCB mRNA (PMID 39836092)
- [manganese chloride results in increased abundance of Manganese] which results in decreased expression of PCDH10 mRNA (PMID 39836092)
- [[sodium arsenite results in increased abundance of Arsenic] co-treated with [manganese chloride results in increased abundance of Manganese]] results in decreased expression of PCDH10 mRNA (PMID 39836092)
- [manganese chloride results in increased abundance of Manganese] which results in increased expression of PCED1A mRNA (PMID 39836092)
- [[sodium arsenite results in increased abundance of Arsenic] co-treated with [manganese chloride results in increased abundance of Manganese]] results in decreased expression of PCID2 mRNA (PMID 39836092)
- [[sodium arsenite results in increased abundance of Arsenic] co-treated with [manganese chloride results in increased abundance of Manganese]] results in decreased expression of PCIF1 mRNA (PMID 39836092)
- [[sodium arsenite results in increased abundance of Arsenic] co-treated with [manganese chloride results in increased abundance of Manganese]] results in decreased expression of PCMTD1 mRNA (PMID 39836092)
- [[sodium arsenite results in increased abundance of Arsenic] co-treated with [manganese chloride results in increased abundance of Manganese]] results in decreased expression of PCMTD2 mRNA (PMID 39836092)
- [manganese chloride results in increased abundance of Manganese] which results in increased expression of PCNP mRNA (PMID 39836092)
- [manganese chloride results in increased abundance of Manganese] which results in increased expression of PCOLCE2 mRNA (PMID 39836092)
- [[sodium arsenite results in increased abundance of Arsenic] co-treated with [manganese chloride results in increased abundance of Manganese]] results in increased expression of PCOLCE2 mRNA (PMID 39836092)
- [manganese chloride results in increased abundance of Manganese] which results in decreased expression of PCSK6 mRNA (PMID 39836092)
- [[sodium arsenite results in increased abundance of Arsenic] co-treated with [manganese chloride results in increased abundance of Manganese]] results in increased expression of PCYT1A mRNA (PMID 39836092)
- [[sodium arsenite results in increased abundance of Arsenic] co-treated with [manganese chloride results in increased abundance of Manganese]] results in increased expression of PDCD1LG2 mRNA (PMID 39836092)
- [manganese chloride results in increased abundance of Manganese] which results in increased expression of PDCD2 mRNA (PMID 39836092)
- [[sodium arsenite results in increased abundance of Arsenic] co-treated with [manganese chloride results in increased abundance of Manganese]] results in increased expression of PDCD2 mRNA (PMID 39836092)
- [[sodium arsenite results in increased abundance of Arsenic] co-treated with [manganese chloride results in increased abundance of Manganese]] results in increased expression of PDCD5 mRNA (PMID 39836092)
- [manganese chloride results in increased abundance of Manganese] which results in increased expression of PDCL3 mRNA (PMID 39836092)
- [[sodium arsenite results in increased abundance of Arsenic] co-treated with [manganese chloride results in increased abundance of Manganese]] results in increased expression of PDCL3 mRNA (PMID 39836092)
- [manganese chloride results in increased abundance of Manganese] which results in increased expression of PDE12 mRNA (PMID 39836092)
- [[sodium arsenite results in increased abundance of Arsenic] co-treated with [manganese chloride results in increased abundance of Manganese]] results in increased expression of PDE12 mRNA (PMID 39836092)
- [[sodium arsenite results in increased abundance of Arsenic] co-treated with [manganese chloride results in increased abundance of Manganese]] results in decreased expression of PDE4B mRNA (PMID 39836092)
- [manganese chloride results in increased abundance of Manganese] which results in decreased expression of PDE4D mRNA (PMID 39836092)
- [[sodium arsenite results in increased abundance of Arsenic] co-treated with [manganese chloride results in increased abundance of Manganese]] results in decreased expression of PDE4D mRNA (PMID 39836092)
- [[sodium arsenite results in increased abundance of Arsenic] co-treated with [manganese chloride results in increased abundance of Manganese]] results in decreased expression of PDE5A mRNA (PMID 39836092)
- [[sodium arsenite results in increased abundance of Arsenic] co-treated with [manganese chloride results in increased abundance of Manganese]] results in decreased expression of PDGFC mRNA (PMID 39836092)
- [manganese chloride results in increased abundance of Manganese] which results in decreased expression of PDGFRB mRNA (PMID 39836092)
- [[sodium arsenite results in increased abundance of Arsenic] co-treated with [manganese chloride results in increased abundance of Manganese]] results in decreased expression of PDGFRB mRNA (PMID 39836092)
- [manganese chloride results in increased abundance of Manganese] which results in increased expression of PDK1 mRNA (PMID 39836092)
- [[sodium arsenite results in increased abundance of Arsenic] co-treated with [manganese chloride results in increased abundance of Manganese]] results in decreased expression of PDK2 mRNA (PMID 39836092)
- [manganese chloride results in increased abundance of Manganese] which results in increased expression of PDP2 mRNA (PMID 39836092)
- [[sodium arsenite results in increased abundance of Arsenic] co-treated with [manganese chloride results in increased abundance of Manganese]] results in increased expression of PDP2 mRNA (PMID 39836092)
- SNCA gene inhibits the reaction [PDR-1 mutant form promotes the reaction [manganese chloride results in increased abundance of Reactive Nitrogen Species]] (PMID 24452053)
- SNCA gene inhibits the reaction [PDR-1 mutant form promotes the reaction [manganese chloride results in increased abundance of Reactive Oxygen Species]] (PMID 24452053)
- SNCA gene inhibits the reaction [PDR-1 mutant form results in increased susceptibility to manganese chloride] (PMID 24452053)
- [[sodium arsenite results in increased abundance of Arsenic] co-treated with [manganese chloride results in increased abundance of Manganese]] results in increased expression of PEA15 mRNA (PMID 39836092)
- [manganese chloride results in increased abundance of Manganese] which results in increased expression of PELI1 mRNA (PMID 39836092)
- [[sodium arsenite results in increased abundance of Arsenic] co-treated with [manganese chloride results in increased abundance of Manganese]] results in increased expression of PELI1 mRNA (PMID 39836092)
- [[sodium arsenite results in increased abundance of Arsenic] co-treated with [manganese chloride results in increased abundance of Manganese]] results in decreased expression of PER3 mRNA (PMID 39836092)
- [[sodium arsenite results in increased abundance of Arsenic] co-treated with [manganese chloride results in increased abundance of Manganese]] results in increased expression of PES1 mRNA (PMID 39836092)
- [manganese chloride results in increased abundance of Manganese] which results in increased expression of PET100 mRNA (PMID 39836092)
- [[sodium arsenite results in increased abundance of Arsenic] co-treated with [manganese chloride results in increased abundance of Manganese]] results in increased expression of PET100 mRNA (PMID 39836092)
- [[sodium arsenite results in increased abundance of Arsenic] co-treated with [manganese chloride results in increased abundance of Manganese]] results in decreased expression of PEX2 mRNA (PMID 39836092)
- [manganese chloride results in increased abundance of Manganese] which results in decreased expression of PFDN1 mRNA (PMID 39836092)
- [[sodium arsenite results in increased abundance of Arsenic] co-treated with [manganese chloride results in increased abundance of Manganese]] results in decreased expression of PFDN1 mRNA (PMID 39836092)
- [[sodium arsenite results in increased abundance of Arsenic] co-treated with [manganese chloride results in increased abundance of Manganese]] results in increased expression of PFDN4 mRNA (PMID 39836092)
- [[sodium arsenite results in increased abundance of Arsenic] co-treated with [manganese chloride results in increased abundance of Manganese]] results in decreased expression of PFKL mRNA (PMID 39836092)
- [[sodium arsenite results in increased abundance of Arsenic] co-treated with [manganese chloride results in increased abundance of Manganese]] results in increased expression of PFKP mRNA (PMID 39836092)
- [manganese chloride results in increased abundance of Manganese] which results in decreased expression of PGAP6 mRNA (PMID 39836092)
- [[sodium arsenite results in increased abundance of Arsenic] co-treated with [manganese chloride results in increased abundance of Manganese]] results in decreased expression of PGBD1 mRNA (PMID 39836092)
- [[sodium arsenite results in increased abundance of Arsenic] co-treated with [manganese chloride results in increased abundance of Manganese]] results in increased expression of PGD mRNA (PMID 39836092)
- [[sodium arsenite results in increased abundance of Arsenic] co-treated with [manganese chloride results in increased abundance of Manganese]] results in increased expression of PGK1 mRNA (PMID 39836092)
- [[sodium arsenite results in increased abundance of Arsenic] co-treated with [manganese chloride results in increased abundance of Manganese]] results in decreased expression of PGLS mRNA (PMID 39836092)
- [[sodium arsenite results in increased abundance of Arsenic] co-treated with [manganese chloride results in increased abundance of Manganese]] results in increased expression of PGM2 mRNA (PMID 39836092)
- [manganese chloride results in increased abundance of Manganese] which results in increased expression of PGM2L1 mRNA (PMID 39836092)
- [[sodium arsenite results in increased abundance of Arsenic] co-treated with [manganese chloride results in increased abundance of Manganese]] results in increased expression of PGM2L1 mRNA (PMID 39836092)
- [manganese chloride results in increased abundance of Manganese] which results in decreased expression of PGRMC1 mRNA (PMID 39836092)
- [[sodium arsenite results in increased abundance of Arsenic] co-treated with [manganese chloride results in increased abundance of Manganese]] results in decreased expression of PGRMC2 mRNA (PMID 39836092)
- [[sodium arsenite results in increased abundance of Arsenic] co-treated with [manganese chloride results in increased abundance of Manganese]] results in decreased expression of PHF19 mRNA (PMID 39836092)
- [[sodium arsenite results in increased abundance of Arsenic] co-treated with [manganese chloride results in increased abundance of Manganese]] results in increased expression of PHF8 mRNA (PMID 39836092)
- [manganese chloride results in increased abundance of Manganese] which results in decreased expression of PHIP mRNA (PMID 39836092)
- [[sodium arsenite results in increased abundance of Arsenic] co-treated with [manganese chloride results in increased abundance of Manganese]] results in decreased expression of PHLDA1 mRNA (PMID 39836092)
- [[sodium arsenite results in increased abundance of Arsenic] co-treated with [manganese chloride results in increased abundance of Manganese]] results in decreased expression of PI4K2B mRNA (PMID 39836092)
- [[sodium arsenite results in increased abundance of Arsenic] co-treated with [manganese chloride results in increased abundance of Manganese]] results in decreased expression of PI4KA mRNA (PMID 39836092)
- [[sodium arsenite results in increased abundance of Arsenic] co-treated with [manganese chloride results in increased abundance of Manganese]] results in decreased expression of PICK1 mRNA (PMID 39836092)
- [manganese chloride results in increased abundance of Manganese] which results in decreased expression of PIGO mRNA (PMID 39836092)
- [[sodium arsenite results in increased abundance of Arsenic] co-treated with [manganese chloride results in increased abundance of Manganese]] results in decreased expression of PIGO mRNA (PMID 39836092)
- [manganese chloride results in increased abundance of Manganese] which results in decreased expression of PIK3CB mRNA (PMID 39836092)
- [[sodium arsenite results in increased abundance of Arsenic] co-treated with [manganese chloride results in increased abundance of Manganese]] results in decreased expression of PIK3CB mRNA (PMID 39836092)
- [[sodium arsenite results in increased abundance of Arsenic] co-treated with [manganese chloride results in increased abundance of Manganese]] results in decreased expression of PIK3R3 mRNA (PMID 39836092)
- [[sodium arsenite results in increased abundance of Arsenic] co-treated with [manganese chloride results in increased abundance of Manganese]] results in decreased expression of PILRA mRNA (PMID 39836092)
- [manganese chloride results in increased abundance of Manganese] which results in increased expression of PIM2 mRNA (PMID 39836092)
- [[sodium arsenite results in increased abundance of Arsenic] co-treated with [manganese chloride results in increased abundance of Manganese]] results in increased expression of PIM2 mRNA (PMID 39836092)
- [manganese chloride results in increased abundance of Manganese] which results in decreased expression of PIN1 mRNA (PMID 39836092)
- [[sodium arsenite results in increased abundance of Arsenic] co-treated with [manganese chloride results in increased abundance of Manganese]] results in increased expression of PIP5K1A mRNA (PMID 39836092)
- [manganese chloride results in increased abundance of Manganese] which results in increased expression of PJA1 mRNA (PMID 39836092)
- [manganese chloride results in increased abundance of Manganese] which results in decreased expression of PKDCC mRNA (PMID 39836092)
- [[sodium arsenite results in increased abundance of Arsenic] co-treated with [manganese chloride results in increased abundance of Manganese]] results in decreased expression of PKDCC mRNA (PMID 39836092)
- [[sodium arsenite results in increased abundance of Arsenic] co-treated with [manganese chloride results in increased abundance of Manganese]] results in decreased expression of PKIG mRNA (PMID 39836092)
- [[sodium arsenite results in increased abundance of Arsenic] co-treated with [manganese chloride results in increased abundance of Manganese]] results in decreased expression of PKP2 mRNA (PMID 39836092)
- [[sodium arsenite results in increased abundance of Arsenic] co-treated with [manganese chloride results in increased abundance of Manganese]] results in decreased expression of PLAC8 mRNA (PMID 39836092)
- [[sodium arsenite results in increased abundance of Arsenic] co-treated with [manganese chloride results in increased abundance of Manganese]] results in decreased expression of PLAT mRNA (PMID 39836092)
- [[sodium arsenite results in increased abundance of Arsenic] co-treated with [manganese chloride results in increased abundance of Manganese]] results in decreased expression of PLAU mRNA (PMID 39836092)
- [[sodium arsenite results in increased abundance of Arsenic] co-treated with [manganese chloride results in increased abundance of Manganese]] results in increased expression of PLAUR mRNA (PMID 39836092)
- [[sodium arsenite results in increased abundance of Arsenic] co-treated with [manganese chloride results in increased abundance of Manganese]] results in decreased expression of PLCB3 mRNA (PMID 39836092)
- [[sodium arsenite results in increased abundance of Arsenic] co-treated with [manganese chloride results in increased abundance of Manganese]] results in decreased expression of PLCE1 mRNA (PMID 39836092)
- [[sodium arsenite results in increased abundance of Arsenic] co-treated with [manganese chloride results in increased abundance of Manganese]] results in decreased expression of PLD1 mRNA (PMID 39836092)
- [manganese chloride results in increased abundance of Manganese] which results in decreased expression of PLEKHA6 mRNA (PMID 39836092)
- [[sodium arsenite results in increased abundance of Arsenic] co-treated with [manganese chloride results in increased abundance of Manganese]] results in decreased expression of PLEKHA6 mRNA (PMID 39836092)
- [manganese chloride results in increased abundance of Manganese] which results in increased expression of PLEKHA8P1 mRNA (PMID 39836092)
- [[sodium arsenite results in increased abundance of Arsenic] co-treated with [manganese chloride results in increased abundance of Manganese]] results in increased expression of PLEKHA8P1 mRNA (PMID 39836092)
- [[sodium arsenite results in increased abundance of Arsenic] co-treated with [manganese chloride results in increased abundance of Manganese]] results in increased expression of PLEKHB2 mRNA (PMID 39836092)
- [manganese chloride results in increased abundance of Manganese] which results in increased expression of PLEKHG4B mRNA (PMID 39836092)
- [[sodium arsenite results in increased abundance of Arsenic] co-treated with [manganese chloride results in increased abundance of Manganese]] results in decreased expression of PLEKHH1 mRNA (PMID 39836092)
- [[sodium arsenite results in increased abundance of Arsenic] co-treated with [manganese chloride results in increased abundance of Manganese]] results in decreased expression of PLEKHO1 mRNA (PMID 39836092)
- [manganese chloride results in increased abundance of Manganese] which results in increased expression of PLGRKT mRNA (PMID 39836092)
- [[sodium arsenite results in increased abundance of Arsenic] co-treated with [manganese chloride results in increased abundance of Manganese]] results in decreased expression of PLK4 mRNA (PMID 39836092)
- [[sodium arsenite results in increased abundance of Arsenic] co-treated with [manganese chloride results in increased abundance of Manganese]] results in decreased expression of PLPP3 mRNA (PMID 39836092)
- [[sodium arsenite results in increased abundance of Arsenic] co-treated with [manganese chloride results in increased abundance of Manganese]] results in increased expression of PLPP5 mRNA (PMID 39836092)
- [[sodium arsenite results in increased abundance of Arsenic] co-treated with [manganese chloride results in increased abundance of Manganese]] results in increased expression of PLPPR2 mRNA (PMID 39836092)
- [[sodium arsenite results in increased abundance of Arsenic] co-treated with [manganese chloride results in increased abundance of Manganese]] results in decreased expression of PLXNB2 mRNA (PMID 39836092)
- [manganese chloride results in increased abundance of Manganese] which results in decreased expression of PLXND1 mRNA (PMID 39836092)
- [[sodium arsenite results in increased abundance of Arsenic] co-treated with [manganese chloride results in increased abundance of Manganese]] results in decreased expression of PLXND1 mRNA (PMID 39836092)
- [[sodium arsenite results in increased abundance of Arsenic] co-treated with [manganese chloride results in increased abundance of Manganese]] results in decreased expression of PNKP mRNA (PMID 39836092)
- [[sodium arsenite results in increased abundance of Arsenic] co-treated with [manganese chloride results in increased abundance of Manganese]] results in increased expression of PNO1 mRNA (PMID 39836092)
- [[sodium arsenite results in increased abundance of Arsenic] co-treated with [manganese chloride results in increased abundance of Manganese]] results in increased expression of PNP mRNA (PMID 39836092)
- [manganese chloride results in increased abundance of Manganese] which results in increased expression of PNPLA8 mRNA (PMID 39836092)
- [manganese chloride results in increased abundance of Manganese] which results in increased expression of PNPO mRNA (PMID 39836092)
- [manganese chloride results in increased abundance of Manganese] which results in increased expression of PNPT1 mRNA (PMID 39836092)
- [[sodium arsenite results in increased abundance of Arsenic] co-treated with [manganese chloride results in increased abundance of Manganese]] results in increased expression of PNPT1 mRNA (PMID 39836092)
- [[sodium arsenite results in increased abundance of Arsenic] co-treated with [manganese chloride results in increased abundance of Manganese]] results in decreased expression of POC1A mRNA (PMID 39836092)
- [[sodium arsenite results in increased abundance of Arsenic] co-treated with [manganese chloride results in increased abundance of Manganese]] results in decreased expression of PODXL mRNA (PMID 39836092)
- [manganese chloride results in increased abundance of Manganese] which results in increased expression of POGLUT1 mRNA (PMID 39836092)
- [[sodium arsenite results in increased abundance of Arsenic] co-treated with [manganese chloride results in increased abundance of Manganese]] results in increased expression of POGLUT1 mRNA (PMID 39836092)
- [[sodium arsenite results in increased abundance of Arsenic] co-treated with [manganese chloride results in increased abundance of Manganese]] results in decreased expression of POLA1 mRNA (PMID 39836092)
- [manganese chloride results in increased abundance of Manganese] which results in increased expression of POLD3 mRNA (PMID 39836092)
- [manganese chloride results in increased abundance of Manganese] which results in decreased expression of POLE mRNA (PMID 39836092)
- [[sodium arsenite results in increased abundance of Arsenic] co-treated with [manganese chloride results in increased abundance of Manganese]] results in increased expression of POLE3 mRNA (PMID 39836092)
- [[sodium arsenite results in increased abundance of Arsenic] co-treated with [manganese chloride results in increased abundance of Manganese]] results in decreased expression of POLH mRNA (PMID 39836092)
- [manganese chloride results in increased abundance of Manganese] which results in decreased expression of POLQ mRNA (PMID 39836092)
- [[sodium arsenite results in increased abundance of Arsenic] co-treated with [manganese chloride results in increased abundance of Manganese]] results in increased expression of POLR1F mRNA (PMID 39836092)
- [[sodium arsenite results in increased abundance of Arsenic] co-treated with [manganese chloride results in increased abundance of Manganese]] results in increased expression of POLR1G mRNA (PMID 39836092)
- [[sodium arsenite results in increased abundance of Arsenic] co-treated with [manganese chloride results in increased abundance of Manganese]] results in increased expression of POLR1H mRNA (PMID 39836092)
- [manganese chloride results in increased abundance of Manganese] which results in decreased expression of POLR2A mRNA (PMID 39836092)
- [[sodium arsenite results in increased abundance of Arsenic] co-treated with [manganese chloride results in increased abundance of Manganese]] results in increased expression of POLR2C mRNA (PMID 39836092)
- [manganese chloride results in increased abundance of Manganese] which results in decreased expression of POLR2L mRNA (PMID 39836092)
- [[sodium arsenite results in increased abundance of Arsenic] co-treated with [manganese chloride results in increased abundance of Manganese]] results in increased expression of POLR3D mRNA (PMID 39836092)
- [[sodium arsenite results in increased abundance of Arsenic] co-treated with [manganese chloride results in increased abundance of Manganese]] results in increased expression of POLR3E mRNA (PMID 39836092)
- [[sodium arsenite results in increased abundance of Arsenic] co-treated with [manganese chloride results in increased abundance of Manganese]] results in increased expression of POLR3F mRNA (PMID 39836092)
- [manganese chloride results in increased abundance of Manganese] which results in increased expression of POLR3G mRNA (PMID 39836092)
- [[sodium arsenite results in increased abundance of Arsenic] co-treated with [manganese chloride results in increased abundance of Manganese]] results in increased expression of POLR3G mRNA (PMID 39836092)
- [manganese chloride results in increased abundance of Manganese] which results in increased expression of POMGNT2 mRNA (PMID 39836092)
- [[sodium arsenite results in increased abundance of Arsenic] co-treated with [manganese chloride results in increased abundance of Manganese]] results in increased expression of POMP mRNA (PMID 39836092)
- [manganese chloride results in increased abundance of Manganese] which results in decreased expression of POMT1 mRNA (PMID 39836092)
- [[sodium arsenite results in increased abundance of Arsenic] co-treated with [manganese chloride results in increased abundance of Manganese]] results in decreased expression of POMT1 mRNA (PMID 39836092)
- [[sodium arsenite results in increased abundance of Arsenic] co-treated with [manganese chloride results in increased abundance of Manganese]] results in increased expression of POP1 mRNA (PMID 39836092)
- [[sodium arsenite results in increased abundance of Arsenic] co-treated with [manganese chloride results in increased abundance of Manganese]] results in increased expression of POP4 mRNA (PMID 39836092)
- [[sodium arsenite results in increased abundance of Arsenic] co-treated with [manganese chloride results in increased abundance of Manganese]] results in increased expression of POPDC1 mRNA (PMID 39836092)
- [manganese chloride results in increased abundance of Manganese] which results in increased expression of POPDC3 mRNA (PMID 39836092)
- [[sodium arsenite results in increased abundance of Arsenic] co-treated with [manganese chloride results in increased abundance of Manganese]] results in increased expression of POPDC3 mRNA (PMID 39836092)
- [[sodium arsenite results in increased abundance of Arsenic] co-treated with [manganese chloride results in increased abundance of Manganese]] results in decreased expression of POSTN mRNA (PMID 39836092)
- [[sodium arsenite results in increased abundance of Arsenic] co-treated with [manganese chloride results in increased abundance of Manganese]] results in increased expression of PPA1 mRNA (PMID 39836092)
- [[sodium arsenite results in increased abundance of Arsenic] co-treated with [manganese chloride results in increased abundance of Manganese]] results in increased expression of PPID mRNA (PMID 39836092)
- [[sodium arsenite results in increased abundance of Arsenic] co-treated with [manganese chloride results in increased abundance of Manganese]] results in increased expression of PPIF mRNA (PMID 39836092)
- [[sodium arsenite results in increased abundance of Arsenic] co-treated with [manganese chloride results in increased abundance of Manganese]] results in decreased expression of PPIL3 mRNA (PMID 39836092)
- [manganese chloride results in increased abundance of Manganese] which results in increased expression of PPIL4 mRNA (PMID 39836092)
- [[sodium arsenite results in increased abundance of Arsenic] co-treated with [manganese chloride results in increased abundance of Manganese]] results in increased expression of PPIP5K2 mRNA (PMID 39836092)
- [manganese chloride results in increased abundance of Manganese] which results in decreased expression of PPM1B mRNA (PMID 39836092)
- [[sodium arsenite results in increased abundance of Arsenic] co-treated with [manganese chloride results in increased abundance of Manganese]] results in decreased expression of PPM1B mRNA (PMID 39836092)
- [[sodium arsenite results in increased abundance of Arsenic] co-treated with [manganese chloride results in increased abundance of Manganese]] results in decreased expression of PPM1H mRNA (PMID 39836092)
- [[sodium arsenite results in increased abundance of Arsenic] co-treated with [manganese chloride results in increased abundance of Manganese]] results in decreased expression of PPM1L mRNA (PMID 39836092)
- [[sodium arsenite results in increased abundance of Arsenic] co-treated with [manganese chloride results in increased abundance of Manganese]] results in increased expression of PPME1 mRNA (PMID 39836092)
- [[sodium arsenite results in increased abundance of Arsenic] co-treated with [manganese chloride results in increased abundance of Manganese]] results in increased expression of PPP1R10 mRNA (PMID 39836092)
